MIR3614 (Homo sapiens): relations recorded in Comparative Toxicogenomics Database

MIR3614 is affected by chromium(6+) [PMID 35101437]; paracetamol [PMID 29067470]; sodium arsenite [PMID 34032870].